Relations of Homo sapiens HYOU1 in Comparative Toxicogenomics Database, through Pathway Commons
This database curates links between chemicals and genes. Its gene-to-gene pairs are inferred by rule, often only because both genes are linked to the same chemical, so the cited papers may not show a direct effect.

HYOU1 has its state changed by OGA.
HYOU1 is affected by 17beta-hydroxy-17-methylestra-4,9,11-trien-3-one [PMID 17152098]; 17beta-hydroxy-5alpha-androstan-3-one [PMID 29581250]; 2-palmitoylglycerol [PMID 37199045]; 4,4'-sulfonyldiphenol [PMID 34186270]; Bisphenol B [PMID 34186270]; Copper [PMID 20971185]; Zinc deficiency [PMID 22171008]; acrolein [PMID 32699268]; alpha-pinene [PMID 32699268]; aminoglutethimide [PMID 26102013]; benzo[a]pyrene [PMID 27901495]; bicalutamide [PMID 15638997]; bisphenol A [PMID 20170705, 21786754, 30903817, 31601247, 33670352, 34186270]; bisphenol F [PMID 34186270]; cadmium atom [PMID 33040242]; cisplatin [PMID 27594783]; cobalt dichloride [PMID 19320972]; cyclosporin A [PMID 19159671, 20106945, 21163907, 21632981, 25562108, 27989131]; deguelin [PMID 33512557]; diallyl trisulfide [PMID 19550292]; diazinon [PMID 22964155]; dicrotophos [PMID 28302478]; dimethylarsinous acid [PMID 23487506]; doxorubicin [PMID 29803840]; enzyme inhibitor [PMID 23301498].
HYOU1 is affected by genistein [PMID 26865667, 32186404]; gold molecular entity [PMID 34973136]; ivermectin [PMID 32959892]; methylmercury chloride [PMID 17961207, 34089799]; nickel atom [PMID 24768652, 25583101]; ozone [PMID 23033980, 32699268]; paracetamol [PMID 29067470, 29246445]; progesterone [PMID 18037150]; ribonucleotide; sodium arsenite [PMID 28595984, 34032870]; sunitinib [PMID 31533062]; temozolomide [PMID 31758290]; thapsigargin [PMID 22378314, 29453283, 35544339]; thifluzamide [PMID 33512557]; titanium dioxide [PMID 34973136]; tunicamycin [PMID 22378314, 29453283, 33545341, 36586010]; valproic acid [PMID 23179753]; volatile organic compound [PMID 32699268].